Pathway: LPS lipid A biosynthesis
Organism: Cupriavidus taiwanensis (strain DSM 17343 / BCRC 17206 / CCUG 44338 / CIP 107171 / LMG 19424 / R1) (Ralstonia taiwanensis (strain LMG 19424))

Class: Bacterial outer membrane biogenesis

Member: Bifunctional protein GlmU, gene glmU (RALTA_A0204), UniProt B2AGH8, EC 2.7.7.23, 2.3.1.157
  alpha-D-glucosamine 1-phosphate + acetyl-CoA = N-acetyl-alpha-D-glucosamine 1-phosphate + CoA + H(+) [RHEA:13725]
  N-acetyl-alpha-D-glucosamine 1-phosphate + UTP + H(+) = UDP-N-acetyl-alpha-D-glucosamine + diphosphate [RHEA:13509]
  Cofactors: Mg(2+)
  Location: Cytoplasm
  Function: Catalyzes the last two sequential reactions in the de novo biosynthetic pathway for UDP-N-acetylglucosamine (UDP-GlcNAc). The C-terminal domain catalyzes the transfer of acetyl group from acetyl coenzyme A to glucosamine-1-phosphate (GlcN-1-P) to produce N-acetylglucosamine-1-phosphate (GlcNAc-1-P), which is converted into UDP-GlcNAc by the transfer of uridine 5-monophosphate (from uridine 5-triphosphate), a reaction catalyzed by the N-terminal domain.
  Evidence for the pathway: by sequence model
Member: UDP-3-O-acylglucosamine N-acyltransferase, gene lpxD (RALTA_A1681), UniProt B3R2A7, EC 2.3.1.191
  a UDP-3-O-[(3R)-3-hydroxyacyl]-alpha-D-glucosamine + a (3R)-hydroxyacyl-[ACP] = a UDP-2-N,3-O-bis[(3R)-3-hydroxyacyl]-alpha-D-glucosamine + holo-[ACP] + H(+) [RHEA:53836]
  Function: Catalyzes the N-acylation of UDP-3-O-acylglucosamine using 3-hydroxyacyl-ACP as the acyl donor. Is involved in the biosynthesis of lipid A, a phosphorylated glycolipid that anchors the lipopolysaccharide to the outer membrane of the cell.
  Evidence for the pathway: by sequence model
